# Pravastatin
KEGG compound C01844

## Properties
- Formula: C23H36O7
- Exact mass: 424.2461
- Mol weight: 424.53

## Pathways
- Bile secretion (map04976)

## Classification
- Lipids > FA  Fatty acyls > FA05 Fatty alcohols

## Comment
- Same as: D08410

## Cross-references
- CAS: 81093-37-0
- PubChem: 4962
- ChEBI: 63618
- LIPIDMAPS: LMFA05000695
- KNApSAcK: C00000565
- J-GLOBAL: J139.432K
